MNXR190573: Acetoin dehydrogenase

Reaction: NADH (MNXM10) + acetyl-CoA (MNXM1104266) + H(+) (MNXM1) + acetaldehyde (MNXM75) = (R)-acetoin (MNXM664) + CoA (MNXM727276) + NAD(+) (MNXM8)
Mass and charge balanced.
Compounds:
- NADH (MNXM10; chebi:57945), C21H27N7O14P2, charge -2, SMILES NC(=O)C1=CN([C@@H]2O[C@H](COP(=O)([O-])OP(=O)([O-])OC[C@H]3O[C@@H](N4C=NC5=C4N=CN=C5N)[C@H](O)[C@@H]3O)[C@@H](O)[C@H]2O)C=CC1
- acetyl-CoA (MNXM1104266; chebi:57288), C23H34N7O17P3S, charge -4, SMILES CC(=O)SCCNC(=O)CCNC(=O)[C@H](O)C(C)(C)COP(=O)([O-])OP(=O)([O-])OC[C@H]1O[C@@H](N2C=NC3=C2N=CN=C3N)[C@H](O)[C@@H]1OP(=O)([O-])[O-]
- H(+) (MNXM1; mnx:PROTON), H, charge 1, SMILES [H+]
- acetaldehyde (MNXM75; chebi:15343), C2H4O, charge 0, SMILES CC=O
- (R)-acetoin (MNXM664; chebi:15686), C4H8O2, charge 0, SMILES CC(=O)[C@@H](C)O
- CoA (MNXM727276; chebi:57287), C21H32N7O16P3S, charge -4, SMILES CC(C)(COP(=O)([O-])OP(=O)([O-])OC[C@H]1O[C@@H](N2C=NC3=C2N=CN=C3N)[C@H](O)[C@@H]1OP(=O)([O-])[O-])[C@@H](O)C(=O)NCCC(=O)NCCS
- NAD(+) (MNXM8; chebi:57540), C21H26N7O14P2, charge -1, SMILES NC(=O)C1=CC=C[N+]([C@@H]2O[C@H](COP(=O)([O-])OP(=O)([O-])OC[C@H]3O[C@@H](N4C=NC5=C4N=CN=C5N)[C@H](O)[C@@H]3O)[C@@H](O)[C@H]2O)=C1
EC numbers: 2.3.1.190 (acetoin dehydrogenase system)

The same reaction in each source database:
- BiGG ACTD2 (Acetoin dehydrogenase): Acetaldehyde + Acetyl-CoA + H+ + Nicotinamide adenine dinucleotide - reduced = Coenzyme A + Nicotinamide adenine dinucleotide + R  Acetoin C4H8O2
- KEGG R13177 (acetyl-CoA:acetaldehyde acetyltransferase): (R)-Acetoin + CoA + NAD+ <=> Acetaldehyde + Acetyl-CoA + NADH + H+
- ModelSEED rxn16365 (acetyl-CoA:acetoin O-acetyltransferase; R09524): NAD + CoA + (R)-Acetoin = NADH + Acetyl-CoA + H+ + Acetaldehyde
- VMH ACTNDH: Nicotinamide adenine dinucleotide + Coenzyme A + (R)-Acetoin => h + Nicotinamide adenine dinucleotide - reduced + Acetyl-CoA + Acetaldehyde
